Events in order:
1. Molecular initiating event: Activation, estrogen receptor alpha [molecular level]
2. Key event: Epigenetic modification process [cellular level]
3. Key event: Expression of factors ruling proliferation, modified [cellular level]
4. Key event: Increase, Hyperplasia (glandular epithelial cells of endometrium) [cellular level]
5. Key event: Genomic instability [cellular level]
6. Adverse outcome: Uterine adenocarcinoma (endometrioid adenocarcinoma Type I) [organ level]

Causal links:
- Activation, estrogen receptor alpha -> Epigenetic modification process (adjacent)
- Epigenetic modification process -> Expression of factors ruling proliferation, modified (adjacent)
- Expression of factors ruling proliferation, modified -> Increase, Hyperplasia (glandular epithelial cells of endometrium) (adjacent)
- Increase, Hyperplasia (glandular epithelial cells of endometrium) -> Genomic instability (adjacent)
- Genomic instability -> Uterine adenocarcinoma (endometrioid adenocarcinoma Type I) (adjacent)

Prototypical stressors: Tamoxifen (CAS 10540-29-1); 17beta-Estradiol (CAS 50-28-2)

Taxa (evidence): human, mouse
Life stages: Adult
Sex: Female

Name: Activation of uterine estrogen receptor-alfa leading to endometrial adenocarcinoma, via epigenetic modulation
Adverse outcome pathway 503, AOP-Wiki. Short name: Activation of uterine estrogen receptor-alfa, endometrial adenocarcinoma
OECD status: Under Review

Abstract:
This AOP describes the links between activation of the uterine estrogen receptor alpha and endometrial adenocarcinoma via epigenetic modulation. An evidence-based approach methodology was adopted for this specific purpose. Uterine (endometrial) adenocarcinoma (UA), the most common type of uterine cancer, is a cancer that arises in the layer of cells that make up the inner epithelial lining of the uterus (endometrium). Based on clinical, pathological and molecular characteristics, human uterine adenocarcinomas have been divided into two broad categories: type I and type II. The Molecular Initiating Event (MIE) in this AOP is the activation of the uterine estrogen receptor alpha (ERα). ERα is a receptor covalently bound by estrogens, which upon dimerisation can translocate to the nucleus where it can bind to estrogen-responsive elements and recruit co-activators or co-repressors, which can attract co-regulatory proteins. The mayor KEs are an epigenetic modification process (KE1), the modification of expression of factors ruling proliferation (KE2), than hyperplasia of glandular epithelial cells of endometrium (KE3), than a genomic instability (KE4) than lead to uterine adenocarcinoma (AO).
The outcome is intended to support the identification of substances with endocrine disrupting properties. For this specific purpose, an evidence-based approach methodology was used. The available evidence from the literature was systematically mapped to identify MIEs and KEs associated with AO, independent of prototypical stressors, by means of:
1. a priori defined search strategies initially addressing the AO and biologically plausible MIEs,
2. application of machine learning technique (Topic modelling) that automatically analyzes text data to identify biologically plausible KERs,
3. systematic literature review and critical appraisal of prioritized evidence, taking into account human, in vivo and in vitro studies.
Estradiol and tamoxifen, two recognised human risk factors for endometrioid adenocarcinoma, were used as tool chemicals to empirically support the response and temporal concordance of the identified Key Event Relationships (KERs). All evidence was then integrated using the AOP conceptual network.

Background:
Uterine (endometrial) adenocarcinoma (UA), the most common uterine cancer, is a type of cancer that arises in the layer of cells that form the inner epithelial lining of the uterus (endometrium). Based on clinical, pathological and molecular features, uterine adenocarcinomas in humans have been classified into two broad categories: type I and type II (Sherman, 2000).
Type I adenocarcinoma is the most common type, accounting for approximately 80% of cases. It is often referred as endometrioid adenocarcinoma since it is a well differentiated (low grade) tumor characterized by a glandular growth pattern resembling normal endometrial epithelium. Clinically, is often characterized by a favorable prognosis. Type I adenocarcinoma is estrogen-dependent, estrogen-receptor-positive and arises in a background of endometrial hyperplasia. It can be polypoid or infiltrative, the latter can spread transmurally through the uterine wall and to adjacent organs. Involvement of regional lymph nodes can occur and, in advanced stages, the tumor may metastasize to distant organs including lungs, liver, bones, and other organs (Robbins and Cotran, 2015).
Type II adenocarcinoma comprises about 10-20% of UA cases and has a non-endometrioid morphology. It is non-estrogen-dependent, estrogen-receptor-negative and has a serous, papillary, or clear cell morphology (Sherman, 2000). Clinically, it is characterized by an aggressive clinical course, and a propensity for early spread and poor prognosis (Bansal et al. 2009). It arises in a background of endometrial atrophy. This classification that sub-divide uterine adenocarcinomas into types I and II is not completely accurate since a minority of endometrial cancers may exhibit shared characteristics (Bansal et al. 2009).
The dependence of Type I uterine adenocarcinoma on estrogens is supported by different epidemiologic observations:
- the raised incidence rate for uterine adenocarcinoma in the population in conjunction with widespread use of unopposed estrogen replacement therapy in menopause (Sherman 2000)
- the decreased incidence with the decline in the use of this hormone preparations (Sherman 2000)
- the increased risk of UA as a consequence of the use of oral contraceptives based on estrogens (Weiss et al. 1976; 1980)
- the 2 to 3 times increase in the relative risk of developing UA in patients under tamoxifen therapy, due to its agonistic action on estrogen receptors in endometrial tissue (Passarello et al. 2019).
Prolonged estrogenic stimulation of the endometrium is associated with atypical endometrial hyperplasia (Sherman 2000). Endometrial hyperplasia is characterized by an increased (pathological) proliferation of the endometrial epithelial cells compared with normal proliferative endometrium.

Regulatory relevance (Uterine adenocarcinoma (endometrioid adenocarcinoma Type I)):
In 2002, the World Health Organisation (WHO) through its International Programme for Chemical Safety, proposed a definition for endocrine disruptors (ED) and in 2009 a definition of adverse effects. Upon endorsement of those definition by the European Food Safety Authority, the Scientific Committee on Consumer Safety and the consensus of the scientific community, criteria for the determination of ED properties pursuant to Regulations (EU) No 528/20125 and (EC) No 1107/20096 have been set as defined in Commission Delegated Regulation (EU) No 2017/21007 and Commission Regulation (EU) No 2018/6058. According to these criteria, a substance shall be considered as having ED properties if accomplish all the following conditions:
a) it shows an adverse effect in [an intact organism or its progeny]/[non-target organisms], which is a change in the morphology, physiology, growth, development, reproduction or life span of an organism, system or (sub)population that results in an impairment of functional capacity, an impairment of the capacity to compensate for additional stress or an increase in susceptibility to other influences;
b) it has endocrine mode of action, i.e. it has the potential to alter the function(s) of the endocrine system;
c) the adverse effect is a consequence of the endocrine mode of action.”
Conclusions as to whether a substance meet the ED criteria must be drawn, as requested by Regulations (EU) No 528/20125 and (EC) No 1107/20096.
Uterine endometrioid adenocarcinoma is common outcome to hormones exposure (Henderson et al., 1982). Hormones, by promoting cell proliferation, allow accumulation of random genetic mutations due to DNA replication errors which may give rise to a malignant phenotype (Henderson et al., 1982). Epidemiological studies suggest potential roles for estrogenic EDs in increased risk of endometrial cancer, although the understanding of the direct role of EDs and the molecular mechanisms involved is still inconclusive (Gore et al. 2015).
Being the classification of endocrine disrupter (ED) a cut-off criteria for chemical substances used as pesticides and / or biocides, it appears of importance, in case of detection of uterine adenocarcinoma in the toxicology experiments necessary for authorization, to establish whether this effect is implemented through an endocrine-mediated mechanism.
Establishing a direct link between the occurrence of rodent EC due to ED exposure and an endocrine mode of action relevant to humans is difficult due to the multifactorial nature of carcinogenesis. It is thus necessary to establish the existence of a biologically plausible link between EC and endocrine activity.
The proposed AOP is addressing a regulatory endpoint represented by the increase in uterine weight (or uterotrophic response) that is elicited by ER agonists in animal models (Uterotrophic Bioassay in Rodents (UT assay) (OECD TG 440) and carcinogenicity studies (OECD TG 451).

Known modulating factors:
Modulating Factor (MF) | Influence or Outcome | KER(s) involved
| |

References:
Sherman ME (2000). Theories of endometrial carcinogenesis: a multidisciplinary approach. Mod Pathol., 13, 295–308
Robbins and Cotran (2015) Pathologic basis of disease. 9 th Edition.
Bansal N, Yendluri V, and Wenham RM, 2009. The Molecular Biology of Endometrial Cancers and the Implications for Pathogenesis, Classification, and Targeted Therapies. Cancer Control, Vol. 16, No. 1
Weiss NS, Sayvetz TA. Incidence of endometrial cancer in relation to the use of oral contraceptives. N Engl J Med. 1980 Mar 6;302(10):551-4. doi: 10.1056/NEJM198003063021004
Passarello K, Kurian S.,Villanueva V. (2019) Endometrial cancer: an overview of pathophysiology, management and care. Sem. Oncol. Nurs., 35, 157-165
Weiss,N.S., Szekely,D.R. and Austin,D.F. (1976) Increasing incidence of endometrial cancer in the United States. N. Engl. J. Med., 294, 1259–1262